# Cyanogenic glycoside biosynthesis, tyrosine => dhurrin
KEGG module M00369
Class: Pathway modules > Amino acid metabolism > Other amino acid metabolism

Reaction steps:
Step 1: L-Tyrosine => N-Hydroxy-L-tyrosine. L-Tyrosine + Oxygen + [Reduced NADPH---hemoprotein reductase] <=> N-Hydroxy-L-tyrosine + [Oxidized NADPH---hemoprotein reductase] + H2O (R00730, EC 1.14.14.36); catalysed by tyrosine N-monooxygenase (CYP79A1, K13027).
Step 2: N-Hydroxy-L-tyrosine => N,N-Dihydroxy-L-tyrosine. N-Hydroxy-L-tyrosine + Oxygen + [Reduced NADPH---hemoprotein reductase] <=> N,N-Dihydroxy-L-tyrosine + [Oxidized NADPH---hemoprotein reductase] + H2O (R04460, EC 1.14.14.36); catalysed by tyrosine N-monooxygenase (CYP79A1, K13027).
Step 3: N,N-Dihydroxy-L-tyrosine => (E)-4-Hydroxyphenylacetaldoxime. N,N-Dihydroxy-L-tyrosine <=> (E)-4-Hydroxyphenylacetaldehyde oxime + CO2 + H2O (R07190, EC 1.14.14.36); catalysed by tyrosine N-monooxygenase (CYP79A1, K13027).
Step 4: (E)-4-Hydroxyphenylacetaldoxime => (S)-4-Hydroxymandelonitrile. (E)-4-Hydroxyphenylacetaldehyde oxime + [Reduced NADPH---hemoprotein reductase] + Oxygen <=> (S)-4-Hydroxymandelonitrile + [Oxidized NADPH---hemoprotein reductase] + 2 H2O (R05728, EC 1.14.14.37); catalysed by 4-hydroxyphenylacetaldehyde oxime monooxygenase (CYP71E1, K13029).
Step 5: (S)-4-Hydroxymandelonitrile => Dhurrin. UDP-glucose + (S)-4-Hydroxymandelonitrile <=> UDP + Dhurrin (R04296, EC 2.4.1.85); catalysed by cyanohydrin beta-glucosyltransferase (UGT85B1, K13030).

Required orthologs, block by block:
Step 1: tyrosine N-monooxygenase (CYP79A1, K13027)
Step 2: 4-hydroxyphenylacetaldehyde oxime monooxygenase (CYP71E1, K13029)
Step 3: cyanohydrin beta-glucosyltransferase (UGT85B1, K13030)

Logical definition:
K13027 K13029 K13030

Organisms with the complete set:
  11 genomes: Plants 11
  Including Brachypodium distachyon (stiff brome), Aegilops tauschii (wheat D), Triticum dicoccoides (wild emmer wheat), Triticum aestivum (bread wheat), Triticum urartu (red wild einkorn wheat), Lolium rigidum (rigid ryegrass)

Pathways:
  Cyanoamino acid metabolism (map00460)
  Metabolic pathways (map01100)
  Biosynthesis of secondary metabolites (map01110)
